Relations between molecules in a Homo sapiens pathway from PathBank.
The pairs below are inferred automatically from reactions and complexes. Any citations are for those, not for the pair itself.

histamine affects HRH1 [PMID 2419744, 11238657, 12147327, 16354729, 18360087, 23333628].
1-phosphatidyl-1D-myo-inositol 4,5-bisphosphate is consumed under control of PLCB1 [PMID 11672421, 11752597, 15219998, 15343367, 17376402].
1-phosphatidyl-1D-myo-inositol 4,5-bisphosphate is used to produce 1D-myo-inositol 1,4,5-trisphosphate [PMID 7486687, 10579907, 11399424, 11672421, 11752597, 13678960 and 5 more]; 1,2-diacyl-sn-glycerol.
PLCB1 controls production of 1D-myo-inositol 1,4,5-trisphosphate [PMID 1319997, 1328213, 1708307, 2558572, 3144974, 7683662 and 35 more]; 1,2-diacyl-sn-glycerol [PMID 1333955, 1374290, 1376928, 1599430, 1644792, 1705565 and 20 more].
ITPR1 controls transport of the chemical calcium(2+) [PMID 1693919, 11413485, 12471263, 15545263, 16920709, 17429043 and 5 more].
Found in complexes with one another: GNAQ, GNB1, GNG2, HRH1 [PMID 7972043, 9238069, 10518015, 15004227, 15782186, 16099817 and 3 more].
GNAQ interacts with PLCB1 [PMID 11753430, 12193606, 16754659].
NFKB1 interacts with PRKCB.

Genes (8): GNAQ, GNB1, GNG2, HRH1, ITPR1, NFKB1, PLCB1, PRKCB
Small molecules (5): 1,2-diacyl-sn-glycerol; 1-phosphatidyl-1D-myo-inositol 4,5-bisphosphate; 1D-myo-inositol 1,4,5-trisphosphate; calcium(2+); histamine

Pathway: Thenyldiamine H1-Antihistamine Action